Pathway figure: Aberrant mTOR Signaling and Disrupted Autophagy: the Missing Link in Potential Vigabatrin-Associated Ocular Toxicity?
Paper: Aberrant mTOR Signaling and Disrupted Autophagy: the Missing Link in Potential Vigabatrin-Associated Ocular Toxicity?. KR Vogel, et al. Clin Pharmacol Ther. ;101(4):458-461. PMC5801739, F2
Possible Homo sapiens genes, matched automatically to the figure's text: GABRD, GRM1, GRM6, SLC1A6, WNT5A, GABRE, GABBR2, GABBR1, ABAT, MUC5AC, PRKCB, MLST8, RHEB, FKBP1A, CTNNB1, PSMB8, SOCS3, STAT3, GDNF, VEGFA
Possible Mus musculus genes, matched automatically to the figure's text: Gabrd, Grm1, Grm6, Slc1a6, Wnt5a, Gabre, Gabbr2, Gabbr1, Abat, Muc5ac, Prkcb, Mlst8, Rheb, Fkbp1a, Ctnnb1, Psmb8, Socs3, Stat3, Gdnf, Vegfa

Caption: Vigabatrin (VGB) accumulates and increases GABA in the eye, resulting in molecular/cellular alterations in the mTOR pathway and GABAergic/glutamatergic receptor expression. VGB-treated mice manifest elevated mitochondrial number in the retinal pigment epithelia and elevated redox stress markers in whole eye extracts. Partial correction of these pathologies ensue with administration of the mTORC1/2 (mTOR complex) inhibitor Torin1, which correlate to involvement of hyper-p2448-mTOR activity (). Gene expression studies demonstrated down-regulation of the γ subunit of the mTOR inhibitor AMPK (AMP-activated protein kinase), the latter sensitive to altered energy levels. AMPK activates autophagy indirectly via mTOR inhibition, while simultaneously activating autophagy through Ulk1 (Unc-51 like autophagy activating kinase 1) phosphorylation (e.g., during glucose starvation). mTOR responds to multiple cues (growth factor, tyrosine kinase, insulin, IGF (insulin growth factor) receptor signals), as well as amino acid levels, in its coordination of growth and catabolic processes. When amino acid levels are high, signaling to mTORC1 favors anabolic processes and inhibition of autophagy. Amino acids signal to mTOR through RAG (Ras-related GTP binding protein) GTPases and Ragulator at the lysosome. Elevation of RAG proteins and/or transcripts with conditions of elevated VGB/GABA suggests that GABA, a non-protein amino acid, may increase mTORC1 inhibition of autophagy, resulting in accumulation of mitochondria, and potentially other organelles or proteins. Impaired nutrient sensing in response to fasting conditions (metabolic changes), and accumulation of aged mitochondria, may further disrupt cellular homeostasis resulting in other pathological changes. Chronic elevation of GABA in eye downregulates GABA receptor expression (e.g., Gabra, Gabrd, Gabbr1/2) while simultaneously altering metabotropic glutamate receptors (Grm1/6), the GABA/taurine transporter GAT2 (Slc6a13), and the excitatory vesicular glutamate transporter EAAT4 (Slc1a6). These complex signaling processes (autophagic flux, mitochondrial accumulation, mTOR and AMPK signaling) and neurological mechanisms induced by elevated VGB/GABA may underlie the variable occurrence of ocular pathophysiology observed in some children, and less frequently in adults, utilizing VGB. Additional abbreviations: AKT, protein kinase B; HIF1, hypoxia inducible factor 1; Rheb, ras homolog enriched in brain; PRAS40, proline-rich Akt substrate (40 kDa); Wnt5a, Wnt family member 5A; Muc5ac, mucin 5AC protein; Prkcb, protein kinase c, beta subunit; aKG, a-ketoglutarate; MLST8, mTOR associated protein, LST8 homolog; Cdkn1/2, cyclin-dependent kinase inhibitors 1 and 2; Psmb8, proteasome subunit beta type-8; TCF/LEF, family of transcription factors; Fkbp1a, FK-506 binding protein 1a; MET, MET protooncogene; STAT3, Signal transducer and activator of transcription 3; Socs3, suppressor of cytokine signaling 3; Gdnf, glial cell-derived neurotrophic factor; CREB, cAMP response element binding protein; Vegfa, vascular endothelial growth factor A; mtTxn, mitochondrial transcription/translation. Arrows indicate metabolic sequences or activation, whereas indicates blockade.
